Organism: Rattus norvegicus
Source: CORUM
Cell line: liver mitochondria
Purification: coimmunoprecipitation
Reference: PMID 9538267

Subunits (4):
- Hspa1a (heat shock protein family A (Hsp70) member 1A): Heat shock 70 kDa protein 1A
- Timm17a (translocase of inner mitochondrial membrane 17A): Mitochondrial import inner membrane translocase subunit Tim17-A
- Timm44 (translocase of inner mitochondrial membrane 44): Mitochondrial import inner membrane translocase subunit TIM44
- Timm23 (translocase of inner mitochondrial membrane 23): Mitochondrial import inner membrane translocase subunit Tim23

Complex: TIM (Tim17A, Tim23, Tim44, Hsp70) complex, mitochondrial
Mitochondria must import almost all of the proteins necessary for their function from the cytosol and thisimport is mediated by two distinct import machineries,namely the translocase of the outer membrane (Tom system) and the translocase of the inner membrane (Tim system). Tim17 and Tim23 share sequence similarity and form a subcomplex which is believed to constitute the translocation channel of the inner mitochondrial membrane. Tim44, a peripheral protein bound to the matrix side of the innermembrane, recruits mHsp70 to the trans site of the import channel and the Tim44-mHsp70 complex drives, in collaboration with GrpE, translocation of the precursor proteins in an ATP-dependent manner. Since the authors did not specify HSP70, we used isoform Hspa1a.
Synonyms: TIM (Timm17a, Timm23, Timm44, mHsp70) complex,
Functions: heat shock protein binding; mitochondrion; intracellular protein transport; mitochondrial inner membrane; protein transport
